# ITGA4-ITGB1-CD47 complex

Organism: Homo sapiens
Source: CORUM
Purification: coimmunoprecipitation
Reference: PMID 15292185

Subunits (3):
- CD47 (CD47 molecule): Leukocyte surface antigen CD47
- ITGA4 (integrin subunit alpha 4): Integrin alpha-4
- ITGB1 (integrin subunit beta 1): Integrin beta-1

Synonyms: integrin complex
Functions: cell adhesion
